Pyridoxal 5'-phosphate biosynthesis: steps and enzymes across species

Class: Cofactor biosynthesis. Curated in 277 organisms.

Members:
- Pyridoxal 5'-phosphate synthase subunit PdxT (EC 4.3.3.6, 3.5.1.2), 244 proteins: aldehydo-D-ribose 5-phosphate + D-glyceraldehyde 3-phosphate + L-glutamine = pyridoxal 5'-phosphate + L-glutamate + phosphate + 3 H2O + H(+); L-glutamine + H2O = L-glutamate + NH4(+)
- Pyridoxal 5'-phosphate synthase subunit PdxS (EC 4.3.3.6), 191 proteins: aldehydo-D-ribose 5-phosphate + D-glyceraldehyde 3-phosphate + L-glutamine = pyridoxal 5'-phosphate + L-glutamate + phosphate + 3 H2O + H(+)
- Probable pyridoxal 5'-phosphate synthase subunit PDX1 (EC 4.3.3.6), 4 proteins: aldehydo-D-ribose 5-phosphate + D-glyceraldehyde 3-phosphate + L-glutamine = pyridoxal 5'-phosphate + L-glutamate + phosphate + 3 H2O + H(+)
- Pyridoxal 5'-phosphate synthase subunit PDX1 (EC 4.3.3.6), 2 proteins: aldehydo-D-ribose 5-phosphate + D-glyceraldehyde 3-phosphate + L-glutamine = pyridoxal 5'-phosphate + L-glutamate + phosphate + 3 H2O + H(+)
- Pyridoxal 5'-phosphate synthase subunit Pdx1 (EC 4.3.3.6), 2 proteins: aldehydo-D-ribose 5-phosphate + D-glyceraldehyde 3-phosphate + L-glutamine = pyridoxal 5'-phosphate + L-glutamate + phosphate + 3 H2O + H(+)
- Pyridoxal 5'-phosphate synthase subunit PDX1.1 (EC 4.3.3.6), 1 protein: aldehydo-D-ribose 5-phosphate + D-glyceraldehyde 3-phosphate + L-glutamine = pyridoxal 5'-phosphate + L-glutamate + phosphate + 3 H2O + H(+)
- Pyridoxal 5'-phosphate synthase subunit PDX1.3 (EC 4.3.3.6), 1 protein: aldehydo-D-ribose 5-phosphate + D-glyceraldehyde 3-phosphate + L-glutamine = pyridoxal 5'-phosphate + L-glutamate + phosphate + 3 H2O + H(+)
- Probable pyridoxal 5'-phosphate synthase subunit PDX2 (EC 4.3.3.6, 3.5.1.2), 1 protein: aldehydo-D-ribose 5-phosphate + D-glyceraldehyde 3-phosphate + L-glutamine = pyridoxal 5'-phosphate + L-glutamate + phosphate + 3 H2O + H(+); L-glutamine + H2O = L-glutamate + NH4(+)
- Probable pyridoxal 5'-phosphate synthase subunit PDX1.1 (EC 4.3.3.6), 1 protein: aldehydo-D-ribose 5-phosphate + D-glyceraldehyde 3-phosphate + L-glutamine = pyridoxal 5'-phosphate + L-glutamate + phosphate + 3 H2O + H(+)
- Probable pyridoxal 5'-phosphate synthase subunit PDX1.2 (EC 4.3.3.6), 1 protein: aldehydo-D-ribose 5-phosphate + D-glyceraldehyde 3-phosphate + L-glutamine = pyridoxal 5'-phosphate + L-glutamate + phosphate + 3 H2O + H(+)
- Pyridoxal 5'-phosphate synthase subunit pyroA (EC 4.3.3.6), 1 protein: aldehydo-D-ribose 5-phosphate + D-glyceraldehyde 3-phosphate + L-glutamine = pyridoxal 5'-phosphate + L-glutamate + phosphate + 3 H2O + H(+)
- Probable pyridoxal 5'-phosphate synthase subunit pdx1 (EC 4.3.3.6), 1 protein: aldehydo-D-ribose 5-phosphate + D-glyceraldehyde 3-phosphate + L-glutamine = pyridoxal 5'-phosphate + L-glutamate + phosphate + 3 H2O + H(+)
- Probable pyridoxal 5'-phosphate synthase subunit pdx2 (EC 4.3.3.6, 3.5.1.2), 1 protein: aldehydo-D-ribose 5-phosphate + D-glyceraldehyde 3-phosphate + L-glutamine = pyridoxal 5'-phosphate + L-glutamate + phosphate + 3 H2O + H(+); L-glutamine + H2O = L-glutamate + NH4(+)
- Probable pyridoxal 5'-phosphate synthase subunit pdx-1 (EC 4.3.3.6), 1 protein: aldehydo-D-ribose 5-phosphate + D-glyceraldehyde 3-phosphate + L-glutamine = pyridoxal 5'-phosphate + L-glutamate + phosphate + 3 H2O + H(+)
- Pyridoxal 5'-phosphate synthase subunit Pdx2 (EC 4.3.3.6, 3.5.1.2), 1 protein: aldehydo-D-ribose 5-phosphate + D-glyceraldehyde 3-phosphate + L-glutamine = pyridoxal 5'-phosphate + L-glutamate + phosphate + 3 H2O + H(+); L-glutamine + H2O = L-glutamate + NH4(+)
- Pyridoxal 5'-phosphate synthase subunit PDX2 (EC 4.3.3.6, 3.5.1.2), 1 protein: aldehydo-D-ribose 5-phosphate + D-glyceraldehyde 3-phosphate + L-glutamine = pyridoxal 5'-phosphate + L-glutamate + phosphate + 3 H2O + H(+); L-glutamine + H2O = L-glutamate + NH4(+)
- Pyridoxal 5'-phosphate synthase subunit SNZERR (EC 4.3.3.6), 1 protein: aldehydo-D-ribose 5-phosphate + D-glyceraldehyde 3-phosphate + L-glutamine = pyridoxal 5'-phosphate + L-glutamate + phosphate + 3 H2O + H(+)
- Pyridoxal 5'-phosphate synthase subunit SNO1 (EC 4.3.3.6, 3.5.1.2), 1 protein: aldehydo-D-ribose 5-phosphate + D-glyceraldehyde 3-phosphate + L-glutamine = pyridoxal 5'-phosphate + L-glutamate + phosphate + 3 H2O + H(+); L-glutamine + H2O = L-glutamate + NH4(+)
- Probable pyridoxal 5'-phosphate synthase subunit SNO2 (EC 4.3.3.6, 3.5.1.2), 1 protein: aldehydo-D-ribose 5-phosphate + D-glyceraldehyde 3-phosphate + L-glutamine = pyridoxal 5'-phosphate + L-glutamate + phosphate + 3 H2O + H(+); L-glutamine + H2O = L-glutamate + NH4(+)
- Probable pyridoxal 5'-phosphate synthase subunit SNO3 (EC 4.3.3.6, 3.5.1.2), 1 protein: aldehydo-D-ribose 5-phosphate + D-glyceraldehyde 3-phosphate + L-glutamine = pyridoxal 5'-phosphate + L-glutamate + phosphate + 3 H2O + H(+); L-glutamine + H2O = L-glutamate + NH4(+)
- Pyridoxal 5'-phosphate synthase subunit SNZ1 (EC 4.3.3.6), 1 protein: aldehydo-D-ribose 5-phosphate + D-glyceraldehyde 3-phosphate + L-glutamine = pyridoxal 5'-phosphate + L-glutamate + phosphate + 3 H2O + H(+)
- Probable pyridoxal 5'-phosphate synthase subunit SNZ2 (EC 4.3.3.6), 1 protein: aldehydo-D-ribose 5-phosphate + D-glyceraldehyde 3-phosphate + L-glutamine = pyridoxal 5'-phosphate + L-glutamate + phosphate + 3 H2O + H(+)
- Probable pyridoxal 5'-phosphate synthase subunit SNZ3 (EC 4.3.3.6), 1 protein: aldehydo-D-ribose 5-phosphate + D-glyceraldehyde 3-phosphate + L-glutamine = pyridoxal 5'-phosphate + L-glutamate + phosphate + 3 H2O + H(+)
